Pathway figure: Fatty livers demonstrate a premalignant signature
Paper: Nonalcoholic Fatty Liver Disease Demonstrates a Pre-fibrotic and Premalignant Molecular Signature. Diego Almanza, et al. Dig Dis Sci. 2019;64(5):1257-1269. PMC6512804, F6
Candidate Homo sapiens genes, from OCR of the figure and alias matching: SHH, SMO, CUL2, AR, VHL, FH, SUFU, CASP3, CASP9, APC, RHO, PTEN, DCC

Caption: Fatty livers demonstrate a premalignant signature. KEGG pathway analysis of pathways in cancer demonstrates up-regulation of multiple cancer-related growth factor receptors, growth factors, heat shock proteins, and signaling proteins (red) in the livers of HFD-fed, but not LFD-fed, mice despite the lack of histopathological evidence of carcinoma in corresponding liver tissues. Gene expression levels are indicated as significantly higher (red), unchanged (gray), or lower (green) in HFD-fed compared to LFD-fed mice
